Complex: Ecsit complex (ECSIT, MT-CO2, MT-ND1, NDUFA1, NDUFAF1, TRAF6)
Species: Homo sapiens
Database: CORUM
Description: Ecsit is a cytosolic adaptor protein essential for inflammatory response and embryonic development via the Toll-like and BMP (bone morphogenetic protein) signal transduction pathways, respectively. Here, a mitochondrial function for Ecsit (an evolutionary conserved signaling intermediate in Toll pathways) in the assembly of mitochondrial complex I (NADH:ubiquinone oxidoreductase) has also been demonstrated. Ecsit isoform 1 copurifies with tandem affinity-purified NDUFAF1.
Functions: mitochondrion; Ecsit-NDUFAF1 complex; protein-containing complex assembly
Cell line: HeLa mitochondria; HEK293 mitochondria
Purification: anti tag coimmunoprecipitation; far western blotting; affinity technology
Reference: PMID 17344420

Subunits (6):
- ECSIT (ECSIT signaling integrator): Evolutionarily conserved signaling intermediate in Toll pathway, mitochondrial
- MT-CO2 (mitochondrially encoded cytochrome c oxidase II): Cytochrome c oxidase subunit 2
- MT-ND1 (mitochondrially encoded NADH dehydrogenase 1): NADH-ubiquinone oxidoreductase chain 1
- NDUFA1 (NADH:ubiquinone oxidoreductase subunit A1): NADH dehydrogenase [ubiquinone] 1 alpha subcomplex subunit 1
- NDUFAF1 (NADH:ubiquinone oxidoreductase complex assembly factor 1): Complex I intermediate-associated protein 30, mitochondrial
- TRAF6 (TNF receptor associated factor 6): TNF receptor-associated factor 6
